ACSL5 (Long-chain-fatty-acid--CoA ligase 5, Q9ULC5, 1), Homo sapiens
============================================================

Lipid metabolism enzyme curated in SwissLipids (SLP:000000518). Curated reactions: 2.

- CoA + ATP + hexadecanoate => hexadecanoyl-CoA + diphosphate + AMP [RHEA:30752]
- ATP + (E)-hexadec-2-enoate + CoA => AMP + (2E)-hexadecenoyl-CoA + diphosphate [RHEA:36140]